MNXR155658: Diacylglycerol kinase(18:0/14:0)

Reaction: 1,2-Diacyl-sn-glycerol(18:0/14:0) (MNXM1091532) + ATP (MNXM3) = 1-octadecanoyl-2-tetradecanoyl-sn-glycerol-3-phosphate (MNXM1093544) + ADP (MNXM40333)
Not balanced or not checked.

The same reaction in each source database:
- BiGG DAGK_STC_MYRS_c (Diacylglycerol kinase(18:0/14:0)): ADP C10H12N5O10P2 + H+ + 1-octadecanoyl-2-tetradecanoyl-sn-glycerol-3-phosphate = ATP C10H12N5O13P3 + 1,2-Diacyl-sn-glycerol(18:0/14:0)
